DNM1P41 (Homo sapiens): relations recorded in Comparative Toxicogenomics Database

DNM1P41 is affected by N,N-diethyl-m-toluamide [PMID 28991164]; dicrotophos [PMID 28302478]; fipronil [PMID 28991164]; paracetamol [PMID 29067470].